BBC3: pathway-derived functional interactions
Reactome functional interaction network. Organism: Homo sapiens.

BBC3 is acted on by [expression control, shared input] TP53.
BBC3 is acted on by [expression control] EP300, NR3C1.
BBC3 is functionally linked, without direction, to [same complex, shared input] BCL2, BCL2A1, BCL2L1, BCL2L2, MCL1.